Basal body;Centriolar satellite
Organism: Homo sapiens
Source: HPA subcellular, additional location

Members (5):
1. KCNRG, KLHL4, LGR4, RABL6, SLC1A5